Kinetic measurements of one enzymatic reaction
Arabidopsis thaliana: ent-kaurene monooxygenase (EC 1.14.14.86), KO (Q93ZB2). Source: Characterization of the kaurene oxidase CYP701A3, a multifunctional cytochrome P450 from gibberellin biosynthesis (PMID 20698828).
  forward direction; rate law Michaelis-Menten; recombinant; pH 8; Km(Kaur-16-en-18-al) 1.9e-06 ± 2e-07 M, kcat/Km(Kaur-16-en-18-al) 1450 ± 100 l g^-1 s^-1, kcat 2.833e-06 ± 3.333e-07 mol s^-1 g^-1, concentration(NADPH) 5e-05 M, concentration(Kaur-16-en-18-al) 0 to 6e-05 M

Reaction: H+ + NADPH + O2 + Kaur-16-en-18-al <-> H2O + NADP+ + Kaur-16-en-18-oic acid (SABIO-RK)